Csf2 (MGI:MGI:1339752)
Organism: Mus musculus
Type: Gene Ontology causal activity model

Annotated activities:
- Csf2 has cytokine activity; occurs in granulocyte monocyte progenitor cell [PMID 10652277]
- Csf2 has cytokine activity; occurs in myeloid lineage restricted progenitor cell [PMID 1350248]
- Csf2 acts causally upstream of or within regulation of gene expression (occurs in bone marrow; occurs in common myeloid progenitor; input Fas) [PMID 9697835]
- Csf2 acts causally upstream of or within regulation of cell population proliferation [PMID 10678181]
- Csf2 acts causally upstream of or within myeloid dendritic cell differentiation [PMID 12021780]
- Csf2 acts causally upstream of or within embryonic placenta development (results in development of placenta) [PMID 19228596]
- Csf2 acts causally upstream of or within positive regulation of cell population proliferation [PMID 10652277, PMID 1350248]
- Csf2 acts causally upstream of or within regulation of gene expression (occurs in placenta) [PMID 19228596]
- Csf2 acts causally upstream of or within monocyte differentiation [PMID 19109256]
- Csf2 acts causally upstream of or within neutrophil differentiation [PMID 19109256]
Other statements:
- Csf2 (located in extracellular region (part of keratinocyte)) [PMID 21148126]
- Csf2 (located in extracellular region) [PMID 7690439]